Nucleotide (cpd11634) in ModelSEED biochemistry

KEGG C00215

Formed in:
- H2O + NDP <=> Phosphate + Nucleotide (rxn05813, EC 3.6.1.6)
- H2O + NTP <=> PPi + Nucleotide (rxn06015, EC 3.6.1.19)
Consumed in:
- H2O + Nucleotide <=> Phosphate + Nucleoside (rxn06018, EC 3.1.3.31)
- Deoxynucleoside + Nucleotide <=> Deoxynucleoside 5'-phosphate + Nucleoside (rxn07242, EC 2.7.1.77)
- 2-Deoxy-D-ribosyl-base + Nucleotide <=> Deoxynucleoside 5'-phosphate + Nucleoside (rxn14234)